Compound: 1,2-Diacyl-sn-glycerol 3-diphosphate
KEGG compound C19776
Also called: 1,2-Diacyl-sn-glycerol 3-pyrophosphate

## Properties
* Formula: C5H8O11P2R2

## Reactions
* 1,2-Diacyl-sn-glycerol 3-diphosphate + H2O <=> Phosphatidate + Orthophosphate (R09644, EC 3.6.1.75)

## Classification
* Lipids > GP  Glycerophospholipids > GP11 Glyceropyrophosphates > GP1101 Diacylglyceropyrophosphates

## Comment
* Generic compound in reaction hierarchy

## Cross-references
* PubChem: 135626243
